KIF24 (Homo sapiens): relations recorded in Comparative Toxicogenomics Database
Pathway Commons computed the links between genes from records about chemicals. Many just mean that two genes share a chemical or a treatment in the cited papers.

KIF24 is affected by CGP 52608 [PMID 28238834]; FR900359 [PMID 37730182]; N(alpha)-methyl-L-tryptophan [PMID 31054353]; N-Nitrosopyrrolidine [PMID 32234424]; acrylamide [PMID 32763439]; aflatoxin B1 [PMID 30157460]; all-trans-retinoic acid [PMID 33167477]; aristolochic acid A [PMID 33212167]; calcitriol [PMID 21592394]; cisplatin [PMID 27392435, 27594783]; coumarin [PMID 35688186]; dioxygen [PMID 26516004]; paracetamol [PMID 22230336, 33387578]; perfluorooctanoic acid [PMID 36326898]; propanal [PMID 26079696]; silicon dioxide [PMID 23806026]; sodium arsenite [PMID 29301061]; sunitinib [PMID 31533062]; testosterone [PMID 21592394]; troglitazone [PMID 19140230]; urethane [PMID 28818685]; valproic acid [PMID 29154799].
KIF24 is in a complex with RORA.